Summary of mutant phenotypes and model for FrzE signal transduction in directing A and S motility
Divergent Regulatory Pathways Control A and S Motility in Myxococcus xanthus through FrzE, a CheA-CheY Fusion Protein . Yinuo Li, et al. J Bacteriol. 2005 Mar;187(5):1716-1723. PMC1064013, F6

Summary of mutant phenotypes and model for FrzE signal transduction in directing A and S motility. (A) Hypothetical intramolecular phosphotransfer of FrzE for the various frz mutant strains constructed in this study and the corresponding reversal phenotypes. Phosphotransfer (“P”) from the “CheA” to the “CheY” portion of FrzE (or lack thereof) is illustrated for the mutants. The motility phenotype is indicated by arrows. The long, double-headed arrow stands for the wild-type (wt) reversal phenotype; single-headed arrows stand for the hyporeversal phenotype; and short, double-headed arrows stand for the hyperreversal phenotype. (B) Model for FrzE signal transduction in directing A and S motility. The phosphoryl group of FrzECheA could be transferred to either FrzECheY or another response regulator (RR), with FrzZ being a likely candidate. The two proteins are hypothesized to compete for phosphorylation by FrzECheA (pathways 1 and 2). Possible phosphotransfer reactions between the response regulator (RR) and FrzECheY are indicated (pathway 3). See Discussion for details.
